Causal activity model. Organism: Danio rerio.

1. activity of irf2bpl [mutant phenotype: PMID 38481258]
   is causally upstream of or within regulation of action potential firing pattern [mutant phenotype: PMID 38481258]

Gene products: irf2bpl

Model: Regulation of action potential firing pattern enabled by irf2bpl Drer